Salicylates
Homo sapiens, Comparative Toxicogenomics Database, MeSH D012459

Salicylates results in increased expression of mRNA:
- AHR, APOA1, PON1 (PMID 18519978)

Salicylates results in decreased expression of protein:
- MMP7 (PMID 15725655)

Salicylates results in increased activity of protein:
- PON1 (PMID 18519978)

Interactions in context:
- Salicylates inhibits the reaction [zomepirac glucuronide binds to ALB protein] (PMID 1981713)
- Salicylates analog binds to and results in increased activity of ESR1 protein (PMID 12628652)
- Salicylates analog binds to and results in decreased activity of ESR2 protein (PMID 12628652)
- Salicylates inhibits the reaction [SLC22A12 protein results in increased uptake of Uric Acid] (PMID 21272127)
- Salicylates inhibits the reaction [SLC22A6 protein affects the transport of Uric Acid] (PMID 12472777)

Effects on cell and tissue processes:
- Salicylates promotes the reaction [CC-8490 results in increased apoptotic process], in Neuroglia, Cell Line, Tumor (PMID 15604281)
- Salicylates promotes the reaction [Tamoxifen results in increased apoptotic process], in Neuroglia, Cell Line, Tumor (PMID 15604281)
- Salicylates inhibits the reaction [Silybin results in decreased cellular metabolic process], in Hep G2 Cells (PMID 34053323)
- Salicylates inhibits the reaction [Silybin results in decreased cellular metabolic process], in Hepatocytes, Cell Line, Tumor (PMID 34053323)
